Causal activity model. Organism: Danio rerio.

1. activity of slc7a9 [mutant phenotype: PMID 34338990]
   is causally upstream of or within pronephros development [mutant phenotype: PMID 34338990]

Gene products: slc7a9

Model: pronephros development enabled by slc7a9 (D. rerio)